3-Methyl-butanoyl-CoA + Acceptor = 3-Methylbut-2-enoyl-CoA + Reduced acceptor ( Valine,Leucine and Isoleucine degradation )

Organism: Homo sapiens
Source: INOH (Pathway Commons 12) MI0036898

Steps:

Step 1: Oxidation/reduction
Equation: 3-Methyl-butanoyl-CoA + Acceptor <=> 3-Methylbut-2-enoyl-CoA + Reduced acceptor
Takes place in: cell
Catalysed by: ACADM | FLJ12592 (ACAD11)
Where:
  3-Methyl-butanoyl-CoA = isovaleryl-CoA
  Reduced acceptor = hydrogen donor
Follows, from another pathway: 3-Hydroxy-isopentyl-CoA = 3-Methylbut-2-enoyl-CoA + H2O ( Valine,Leucine and Isoleucine degradation )

Genes (2): ACAD11, ACADM